methyl farnesoate epoxidase
EC 1.14.14.127
Class: Oxidoreductases > Acting on paired donors, with incorporation or reduction of molecular oxygen > With reduced flavin or flavoprotein as one donor, and incorporation of one atom of oxygen into the other donor
Systematic name: methyl (2E,6E)-farnesoate,[reduced NADPH---hemoprotein reductase]:oxygen oxidoreductase
Also called: CYP15A1

Reaction
* methyl (2E,6E)-farnesoate + [reduced NADPH---hemoprotein reductase] + O2 = juvenile hormone III + [oxidized NADPH---hemoprotein reductase] + H2O

Reactions in KEGG
* Methyl farnesoate + [Reduced NADPH---hemoprotein reductase] + Oxygen <=> Juvenile hormone III + [Oxidized NADPH---hemoprotein reductase] + H2O (R08148)

Substrates
* methyl (2E,6E)-farnesoate; [reduced NADPH---hemoprotein reductase]; O2

Products
* juvenile hormone III; [oxidized NADPH---hemoprotein reductase]; H2O

Pathways
* Insect hormone biosynthesis (map00981)
* Metabolic pathways (map01100)

Comment
* A cytochrome P-450 (heme-thiolate) protein. The enzyme, found in insects except for Lepidoptera (moths and butterflies) is specific for methyl farnesoate (cf. EC 1.14.14.128, farnesoate epoxidase) [1,2].

Orthologs
* methyl farnesoate epoxidase / farnesoate epoxidase (CYP15A1_C1, K14937)

History
* EC 1.14.14.127 created 2015 as EC 1.14.13.202, transferred 2018 to EC 1.14.14.127

References
* Helvig C et al. CYP15A1, the cytochrome P450 that catalyzes epoxidation of methyl farnesoate to juvenile hormone III in cockroach corpora allata. Proc Natl Acad Sci U S A 101:4024-9 (2004) PMID:15024118
* Daimon T and Shinoda T. Function, diversity, and application of insect juvenile hormone epoxidases (CYP15). Biotechnol Appl Biochem 60:82-91 (2013) PMID:23586995
